TRIM39 (Homo sapiens): relations recorded in Comparative Toxicogenomics Database
Pathway Commons computed the links between genes from records about chemicals. Many just mean that two genes share a chemical or a treatment in the cited papers.

TRIM39 is affected by 2-methylcholine [PMID 21179406]; 3-methylcholanthrene [PMID 20348232]; Arsenic [PMID 25304211]; N(alpha)-methyl-L-tryptophan [PMID 31054353]; acrolein [PMID 32699268, 32845096]; aflatoxin B1 [PMID 30157460]; alpha-pinene [PMID 32699268]; aristolochic acid A [PMID 33212167]; benzene [PMID 19162166]; benzo[a]pyrene [PMID 27901495]; cyclosporin A [PMID 20106945]; gold molecular entity [PMID 34973136]; methyl methanesulfonate [PMID 23649840]; ozone [PMID 32699268, 32845096, 35430440]; temozolomide [PMID 31758290]; titanium dioxide [PMID 34973136]; valproic acid [PMID 17292431, 25979313]; volatile organic compound [PMID 32699268].
TRIM39 is in a complex with AHR.